Musicians in the intrinsic pathway of apoptosis—a large ensemble
On the nature of ceramide-mitochondria interactions -- dissection using comprehensive mitochondrial phenotyping. Kelsey H. Fisher-Wellman, et al. Cell Signal. ;78:109838-109838. PMC7775270, F4

The intrinsic mitochondrial pathway of ceramide-assisted apoptosis is largely regulated by caspases and Bcl-2 family members. Crosstalk between signaling members is designated by arrows. Loss of mitochondrial outer membrane permeability (MOMP) subsequently leads to the release of proapoptotic proteins: cytochrome c, apoptosis-inducing factor (AIF), and second mitochondria-derived activator of caspase (SMAC)–direct inhibitor of apoptosis protein (IAP)-binding protein with low PI (DIABLO). GSK3β, glycogen synthase kinase 3β; HRK, harakiri; JNK, JUN N-terminal kinase; PKC, protein kinase C; PP2A, protein phosphatase 2A; TXNIP, thioredoxin interacting protein.

Candidate Homo sapiens genes, from OCR of the figure and alias matching: GSK3B, TXNIP, HRK, BAX
